Pathway: phosphatidylethanolamine biosynthesis
Organism: Verminephrobacter eiseniae (strain EF01-2)

Class: Phospholipid metabolism

Sub-pathway: phosphatidylethanolamine from CDP-diacylglycerol
Step 2 of 2: Phosphatidylserine decarboxylase proenzyme, gene psd (Veis_1650), UniProt A1WIF0, EC 4.1.1.65
  a 1,2-diacyl-sn-glycero-3-phospho-L-serine + H(+) = a 1,2-diacyl-sn-glycero-3-phosphoethanolamine + CO2 [RHEA:20828]
  Cofactors: pyruvate
  Location: Cell membrane; Peripheral membrane protein
  Function: Catalyzes the formation of phosphatidylethanolamine (PtdEtn) from phosphatidylserine (PtdSer).
  Evidence for the pathway: by sequence model
